6-O-acyl-D-glucose
==================

SwissLipids class SLM:000782248.
Parent class: acylsugars
ChEBI: CHEBI:59475
Lipid structures in the class: 1